Reaction: Tyrosyl-Arginyl-Serine [side 1] = Tyrosyl-Arginyl-Serine [side 2]
Mass and charge balanced. Transport between compartments.
Compounds:
- Tyrosyl-Arginyl-Serine (MNXM744960; biggM:tyrargser), C18H29N6O6, charge 1, SMILES NC(=[NH2+])NCCC[C@H](NC(=O)[C@H](N)CC1=CC=C(O)C=C1)C(=O)N[C@H](CO)C(=O)O

The same reaction in each source database:
- BiGG: Tyrosyl-Arginyl-Serine [model boundary] = Tyrosyl-Arginyl-Serine [extracellular]

Names: Exchange of TyrArgSer

Source identifiers: BiGG EX_tyrargser_e
MetaNetX MNXR157199
